Organism: Homo sapiens

Subunits:
Nuclear cap-binding protein subunit 1 (NCBP1, UniProt Q09161). Component of the cap-binding complex (CBC), which binds cotranscriptionally to the 5'-cap of pre-mRNAs and is involved in various processes such as pre-mRNA splicing, translation regulation, nonsense-mediated mRNA decay, RNA-mediated gene silencing (RNAi) by microRNAs (miRNAs) and mRNA export. The CBC complex is involved in mRNA export from the nucleus via its interaction with ALYREF/THOC4/ALY, leading to the recruitment of the mRNA export machinery to the 5'-end of mRNA and to mRNA export in a 5' to 3' direction through the nuclear pore. The CBC complex is also involved in mediating U snRNA and intronless mRNAs export from the nucleus. The CBC complex is essential for a pioneer round of mRNA translation, before steady state translation when the CBC complex is replaced by cytoplasmic cap-binding protein eIF4E. The pioneer round of mRNA translation mediated by the CBC complex plays a central role in nonsense-mediated mRNA decay (NMD), NMD only taking place in mRNAs bound to the CBC complex, but not on eIF4E-bound mRNAs. The CBC complex enhances NMD in mRNAs containing at least one exon-junction complex (EJC) via its interaction with UPF1, promoting the interaction between UPF1 and UPF2. The CBC complex is also involved in 'failsafe' NMD, which is independent of the EJC complex, while it does not participate in Staufen-mediated mRNA decay (SMD). During cell proliferation, the CBC complex is also involved in microRNAs (miRNAs) biogenesis via its interaction with SRRT/ARS2 and is required for miRNA-mediated RNA interference. The CBC complex also acts as a negative regulator of PARN, thereby acting as an inhibitor of mRNA deadenylation. In the CBC complex, NCBP1/CBP80 does not bind directly capped RNAs (m7GpppG-capped RNA) but is required to stabilize the movement of the N-terminal loop of NCBP2/CBP20 and lock the CBC into a high affinity cap-binding state with the cap structure.
N-terminal EF-hand calcium-binding protein 3 (NECAB3, UniProt Q96P71). Inhibits the interaction of APBA2 with beta-amyloid precursor protein (APP), and hence allows formation of beta-amyloid.

Enzyme or complex: NCBP-NIP1 complex